Relations of Homo sapiens MC5R in Comparative Toxicogenomics Database, through Pathway Commons
This database curates links between chemicals and genes. Its gene-to-gene pairs are inferred by rule, often only because both genes are linked to the same chemical, so the cited papers may not show a direct effect.

MC5R is affected by 1H-indole; 2-palmitoylglycerol [PMID 37199045]; CGP 52608 [PMID 28238834]; Licochalcone B [PMID 33647349]; aflatoxin B1 [PMID 27153756]; benzo[a]pyrene [PMID 27901495]; bisphenol A [PMID 31601247]; isotretinoin [PMID 20436886]; methylisothiazolinone [PMID 31629900]; naphthalene; silicon dioxide [PMID 25895662].
MC5R is in a complex with RORA.